Decreased, Progesterone from corpus luteum leads to Increase, Hyperplasia (glandular epithelial cells of endometrium)
Key event relationship 772, AOP-Wiki
Upstream event: Decreased, Progesterone from corpus luteum
Downstream event: Increase, Hyperplasia (glandular epithelial cells of endometrium)

Part of:
- Increased dopaminergic activity leading to endometrial adenocarcinomas (in Wistar rat) (AOP 112)